Tetrahydrofolate interconversion in Pseudomonas putida (strain W619)

Class: One-carbon metabolism

Member: Bifunctional protein FolD, gene folD (PputW619_1739), UniProt B1J675, EC 1.5.1.5, 3.5.4.9
  (6R)-5,10-methylene-5,6,7,8-tetrahydrofolate + NADP(+) = (6R)-5,10-methenyltetrahydrofolate + NADPH [RHEA:22812]
  (6R)-5,10-methenyltetrahydrofolate + H2O = (6R)-10-formyltetrahydrofolate + H(+) [RHEA:23700]
  Evidence for the pathway: by sequence model
